MPN: The Molecular Drivers of Disease Initiation, Progression and Transformation and their Effect on Treatment
MPN: The Molecular Drivers of Disease Initiation, Progression and Transformation and their Effect on Treatment. Julian Grabek, et al. Cells. 2020 Aug;9(8):1901. PMC7465511, F2

The molecular signalling pathways involved in MPN: The cell surface receptors are erythropoietin receptor (EPOR; red) and thrombopoietin receptor/MPL (navy blue), MPL with mutated Calreticulin (CALR), wildtype MPL with no ligand (thrombopoietin (TPO)) bound and no STAT signalling, wildtype EPOR with bound ligand (erythropoietin (EPO)) leading to STAT signalling, EPOR with JAK2 mutant, MPL with JAK2 mutant and mutated MPL. The cytoplasm shows STAT pathway signalling with activation of phosphatidylinositol 3-kinase (PI3K)/Akt and RAS pathways, and the nucleus (lilac background) shows the effects of driver and coexisting mutations on nuclear functions. Headings for DNA methylation modifiers, tumour suppressors, transcription regulators, spliceosome complex and chromatin modification identify the key sites of coexisting mutations. Abbreviations not mentioned in the body of the article: STAT, signal transducers and activators of transcription; PI3K, phosphatidylinositol 3-kinase; Akt, Protein kinase B; mTOR, mammalian target of rapamycin; SUZ12, suppressor of zeste 12 homolog; EEZ, embryonic ectoderm development; BAP1, BRCA1-associated protein 1; BRD4, bromodomain containing protein 4; BCL-2, B cell lymphoma 2; BCL-XL, B cell lymphoma extra large; Ac, acetylated; Me, methylated; Ub, ubiquitinated; P, phosphorylated; mut, mutated.

Possible Homo sapiens genes, matched automatically to the figure's text: TPO, EPOR, MPL, JAK2, IDH2, BCL2, MTOR, IDH1, TET2, JARID2, BRD4, ME3, ZRSR2, SRSF2, U2AF1, BAP1, DNMT3A, SOX4, MEIS1, TAL1, GATA1, RUNX1
